Pathway figure: Association of environmental chemicals with the metabolome
Paper: Metabolome-wide Association Study of Deployment to Balad, Iraq or Bagram, Afghanistan. Young-Mi Go, et al. J Occup Environ Med. ;61(Suppl 12):S25-S34. PMC6901093, F7

Caption: Association of environmental chemicals with the metabolome. The 1037 m/z features associated with deployment to Balad () were examined for association with 271 environmental chemicals (See Smith et al. in the present Supplement) (A), PAH (B) and cotinine () (C) using xMWAS (). A, Two major metabolic communities are identified; blue, environmental chemicals Ametryn and Dinotefuran association with 32 m/z features, which included the putative annotations the pesticide Sulfuramid, and the bacterial metabolite Janthitrem C; orange, metabolic community with anthelmintic agent metrifonate are shown, which was associated 119 m/z features which included the purine metabolites guanosine pentaphosphate and guanosyl-methylene triphosphate, the biopterin pathway metabolite dihydroneopterin 3-triphosphate, and the dipeptide arginyl-glutamine (r < 0.5 at p < 0.05). B, Two metabolic communities were associated with PAH’s. Blue, community includes two m/z features associated with benzo(ghi)perylene, one of which was annotated as the alkaloid neurine. Orange, includes twenty-four m/z features associated fluoranthene, and included the (protein breakdown product glutamyl-glutamine and (iso)leucyl-(iso)leucine), the lipids sphingosine and sphinganine, and the omega-3 fatty acid eicosapentaenoic acid (r < 0.25 at p < 0.05). C, cotinine is associated with 19 m/z features and include Sulfuramid, Janthitrem C, metrifonate, and the alkaloid isococculidine r < 0.35 at p < 0.05).
